Organism: Homo sapiens

Receptors in cell-cell communication lists:
EGFR (Epidermal growth factor receptor): listed by CellTalkDB, ConnectomeDB2025, LIANA consensus, NicheNet v2; PMID 25353163
PDGFRB (Platelet-derived growth factor receptor beta): listed by ConnectomeDB2025; PMID 30015847

Ligand: LRIG2
Protein name: Leucine-rich repeats and immunoglobulin-like domains protein 2